# potassium/hydrogen antiporter
KEGG ortholog K11105
Symbol: cvrA, nhaP2

Genes in model organisms:
* Escherichia coli K-12 MG1655: cvrA
* Pseudomonas aeruginosa PAO1: PA5021
